Organism: Homo sapiens

Regulation collected from pathway and interaction resources:
- HNF4A (Hepatocyte nuclear factor 4-alpha) acts on [this gene product] [SPIKE; PMID 18163890]
- Transcription factors without a cited paper, each regulates transcription of [this gene product]: HNF4A [PAZAR, TFe, DoRothEA confidence A]

Intercellular roles and location: intracellular

Target: ALDH6A1
Identifier: Q02252
Protein name: Methylmalonate-semialdehyde/malonate-semialdehyde dehydrogenase [acylating], mitochondrial